Mecamylamine
Danio rerio, Comparative Toxicogenomics Database, MeSH D008464

Effects on cell and tissue processes:
- Mecamylamine inhibits the reaction [[O,O-diethyl O-3,5,6-trichloro-2-pyridyl phosphate results in increased mechanosensory behavior] which results in increased habituation], in Body Regions (PMID 30954810)
- Mecamylamine inhibits the reaction [O,O-diethyl O-3,5,6-trichloro-2-pyridyl phosphate results in increased mechanosensory behavior], in Body Regions (PMID 30954810)
- Mecamylamine inhibits the reaction [[O,O-diethyl O-3,5,6-trichloro-2-pyridyl phosphate results in increased mechanosensory behavior] which results in increased startle response], in Body Regions (PMID 30954810)
- [Nicotine co-treated with Mecamylamine] results in decreased mechanosensory behavior, in Body Regions (PMID 30954810)
- [[Nicotine co-treated with Mecamylamine] results in decreased mechanosensory behavior] which results in decreased startle response, in Body Regions (PMID 30954810)
